Sstr1 (MGI:MGI:98327)
Organism: Mus musculus
Type: Gene Ontology causal activity model

Annotated activities:
- Sstr1 acts causally upstream of or within neuropeptide signaling pathway [PMID 9166719]
- Sstr1 acts causally upstream of or within glutamate receptor signaling pathway [PMID 9166719]
- Sstr1 acts causally upstream of or within G protein-coupled receptor signaling pathway [PMID 7929134]
- Sstr1 acts causally upstream of or within cellular response to leukemia inhibitory factor [PMID 20439489]
- Sstr1 has somatostatin receptor activity [PMID 7929134]
Other statements:
- Sstr1 (located in membrane) [PMID 7929134]
- Sstr1 (located in plasma membrane) [PMID 9166719]